MNXR162282: Pyruvate:menaquinone oxidoreductase

Reaction: menaquinol-7 + CO2 + acetate = menaquinone-7 + pyruvate + H2O
Mass and charge balanced.
Compounds:
- menaquinol-7 (MNXM12233; chebi:64834), C46H66O2, charge 0, SMILES CC(C)=CCC/C(C)=C/CC/C(C)=C/CC/C(C)=C/CC/C(C)=C/CC/C(C)=C/CC/C(C)=C/CC1=C(C)C(O)=C2C=CC=CC2=C1O
- CO2 (MNXM13; chebi:16526), CO2, charge 0, SMILES O=C=O
- acetate (MNXM26; chebi:30089), C2H3O2, charge -1, SMILES CC(=O)[O-]
- menaquinone-7 (MNXM12236; chebi:44245), C46H64O2, charge 0, SMILES CC(C)=CCC/C(C)=C/CC/C(C)=C/CC/C(C)=C/CC/C(C)=C/CC/C(C)=C/CC/C(C)=C/CC1=C(C)C(=O)C2=CC=CC=C2C1=O
- pyruvate (MNXM23; chebi:15361), C3H3O3, charge -1, SMILES CC(=O)C(=O)[O-]
- H2O (WATER; mnx:WATER), H2O, charge 0, SMILES [H]O[H]

The same reaction in each source database:
- BiGG POX3 (Pyruvate:menaquinone oxidoreductase): Acetate + CO2 CO2 + Menaquinol 7 C46H66O2 = H2O H2O + Pyruvate + Menaquinone 7 C46H64O2
